# 1-(5-phospho-D-ribosyl)-5-amino-4-imidazolecarboxylate carboxy-lyase
KEGG reaction R04209

Equation:
1-(5-Phospho-D-ribosyl)-5-amino-4-imidazolecarboxylate <=> Aminoimidazole ribotide + CO2

Compounds:
- CO2 (C00011, CO2)
- Aminoimidazole ribotide (C03373, C8H14N3O7P)
- 1-(5-Phospho-D-ribosyl)-5-amino-4-imidazolecarboxylate (C04751, C9H14N3O9P)

Substrate-product pairs:
- Aminoimidazole ribotide / 1-(5-Phospho-D-ribosyl)-5-amino-4-imidazolecarboxylate (RC00590)

Pathways:
- Purine metabolism (map00230)
- Metabolic pathways (map01100)
- Biosynthesis of secondary metabolites (map01110)

Modules:
- De novo purine biosynthesis, PRPP + glutamine => IMP (M00048)

Enzymes:
- phosphoribosylaminoimidazole carboxylase (EC 4.1.1.21)

Orthologs:
- phosphoribosylaminoimidazole carboxylase / phosphoribosylaminoimidazole-succinocarboxamide synthase (PAICS, K01587): human PAICS
- phosphoribosylaminoimidazole carboxylase (ADE2, K11808): budding yeast ADE2; Arabidopsis AT2G37690

Cross-references:
- RHEA: 10795
